17beta-hydroxy-androst-5-en-3-one (cpd38089) in ModelSEED biochemistry

formula C19H28O2, charge 0; SMILES C[C@]12CC[C@H]3[C@@H](CC=C4CC(=O)CC[C@@]43C)[C@@H]1CC[C@@H]2O; InChIKey SEDRVEWTPRTLOZ-DYKIIFRCSA-N

Synonyms: 17beta-hydroxyandrost-5-en-3-one; 3-oxo-androst-5-ene-17beta-ol

MetaCyc CPD-23979; ChEBI 141179

Formed in:
- NAD + Androstenediol <=> NADH + H+ + 17beta-hydroxy-androst-5-en-3-one (rxn54185)
Consumed in:
- 17beta-hydroxy-androst-5-en-3-one <=> Testosterone (rxn54186)